# Hemoglobin subunit alpha (gene HBA1, UniProt P69905, HMDBP01626, locus 16p13.3); also called Alpha-globin, Hemoglobin alpha chain

Organism: Homo sapiens
General function: Involved in iron ion binding
Specific function: Involved in oxygen transport from the lung to the various peripheral tissues
Domains: Globin (PF00042)

## Associated metabolites
Heme; Oxygen; Fe2+; Mefloquine (PMID 17139284, 17016423)

## Gene Ontology
Component: hemoglobin complex; macromolecular complex; protein complex
Function: heme binding; cation binding; metal ion binding; binding; transition metal ion binding; iron ion binding; ion binding; oxygen binding
Process: establishment of localization; transport; oxygen transport; gas transport

## References
PMID 15489334, PMID 18083107, PMID 12665801, PMID 15616553, PMID 11157797, PMID 16728641, PMID 13872627, PMID 7358733, PMID 1177322, PMID 7373648, PMID 1115799, PMID 1511986, PMID 7448866, PMID 6244294, PMID 6452630, PMID 6946451, PMID 11410421, PMID 11402454, PMID 13954546, PMID 14093912, PMID 1428951, PMID 1512262, PMID 9665850, PMID 8448109, PMID 1428941, PMID 5115619, PMID 9322075, PMID 8148419, PMID 6526652, PMID 10206681, PMID 2101836, PMID 2606724, PMID 2752146, PMID 9494044, PMID 4528583, PMID 1634363, PMID 6815131, PMID 5780195, PMID 3654264, PMID 4212045, PMID 1634355, PMID 8195005, PMID 7558876, PMID 7713747, PMID 8294199, PMID 7470621, PMID 9452028, PMID 1802882, PMID 4744335, PMID 7161109, PMID 478977, PMID 2833478, PMID 2079430, PMID 8745434, PMID 1618774, PMID 7786798, PMID 1634357, PMID 8294200, PMID 1686260, PMID 3754246, PMID 1428950, PMID 10569723, PMID 14576901, PMID 15495251, PMID 15921163